A lipid-related gene of Arabidopsis thaliana (LIPID MAPS Proteome Database).

GO function: lipid binding (IEA)
Domains: Bactericidal permeability-increasing protein, alpha/beta domain; Lipid-binding serum glycoprotein, C-terminal; Lipid-binding serum glycoprotein, N-terminal

This is AT1G04970, lipid-binding serum glycoprotein family protein (Arabidopsis thaliana).